3-oxochola-4,17-dien-22-oyl-CoA (cpd41481) in ModelSEED biochemistry

formula C43H60N7O18P3S, charge -4; SMILES CC(C(=O)SCCNC(=O)CCNC(=O)[C@H](O)C(C)(C)COP(=O)([O-])OP(=O)([O-])OC[C@H]1O[C@@H](n2cnc3c(N)ncnc32)[C@H](O)[C@@H]1OP(=O)([O-])[O-])=C1CC[C@H]2[C@@H]3CCC4=CC(=O)CC[C@]4(C)[C@H]3CC[C@]12C; InChIKey UCGYLLKGKGOQIG-ALDOYEBZSA-J

Synonyms: 20-methyl-3-oxopregna-4,17-dien-21-oyl-coenzyme A(4-); 3-keto-20-methylpregna-4,17-dien-21-oyl-CoA(4-); 3-keto-20-methylpregna-4,17-dien-21-oyl-coenzyme A(4-)

ChEBI 86020

Formed in:
- 3-one-23,24-bisnorchol-4-en-22-yl-CoA + Sulfur-Acceptors <=> 2 H+ + Donor-H2 + 3-oxochola-4,17-dien-22-oyl-CoA (rxn52256)
- 17-hydroxy-3-oxochol-4-en-22-oyl-CoA => H2O + 3-oxochola-4,17-dien-22-oyl-CoA (rxn52259)